Pathway: tRNA modification
Organism: Nitrosomonas eutropha (strain DSM 101675 / C91 / Nm57)

Class: tRNA modification

Member: tRNA-cytidine(32) 2-sulfurtransferase, gene ttcA (Neut_0756), UniProt Q0AI06, EC 2.8.1.-
  cytidine(32) in tRNA + S-sulfanyl-L-cysteinyl-[cysteine desulfurase] + AH2 + ATP => 2-thiocytidine(32) in tRNA + L-cysteinyl-[cysteine desulfurase] + A + AMP + diphosphate + H(+) [RHEA:57048]
  Cofactors: Mg(2+), [4Fe-4S] cluster
  Location: Cytoplasm
  Evidence for the pathway: by sequence model
